Reaction: Dihydro-heme d1 + Acceptor <=> Heme d1 + Reduced acceptor
KEGG reaction R12698

Equation
Dihydro-heme d1 + Acceptor <=> Heme d1 + Reduced acceptor

Compounds
- Acceptor (C00028)
- Reduced acceptor (C00030)
- Dihydro-heme d1 (C22338, C34H32FeN4O10)
- Heme d1 (C22339, C34H30FeN4O10)

Substrate-product pairs
- Dihydro-heme d1 / Heme d1 (RC00669)

Pathways
- Porphyrin metabolism (map00860)
- Biosynthesis of secondary metabolites (map01110)

Orthologs
- dihydro-heme d1 dehydrogenase (nirN, K24867)

Comment
- dehydrogenase
